Pathway: lipoprotein biosynthesis (N-acyl transfer)
Organism: Yersinia pestis

Class: Protein modification

Member: Apolipoprotein N-acyltransferase, gene lnt (YPO2616), UniProt Q8D124, EC 2.3.1.269
  N-terminal S-1,2-diacyl-sn-glyceryl-L-cysteinyl-[lipoprotein] + a glycerophospholipid = N-acyl-S-1,2-diacyl-sn-glyceryl-L-cysteinyl-[lipoprotein] + a 2-acyl-sn-glycero-3-phospholipid + H(+) [RHEA:48228]
  Location: Cell inner membrane; Multi-pass membrane protein
  Evidence for the pathway: by sequence model
